CRUMBS3-PALS1-PATJ cell polarity complex
Organism: Homo sapiens
Complex Portal accession: CPX-6166
Also called: CRUMBS complex

Evolutionarily conserved complex that acts as a key regulator of cell polarity and cell shape. It localizes at the subapical region (SAR) above the adherens junction of epithelial cells where it plays a major role in establishment, regulation, and maintenance of apical polarity and acts as an apical component of tight junctions. In addition to the core components (which are always found together), other proteins can associate with the complex, depending on the type and developmental stage of the cell, thus providing it with functional diversity and flexibility. Mutations in its components are associated with a variety of retinal degenerations.

Gene Ontology: apical junction complex (GO:0043296); establishment or maintenance of epithelial cell apical/basal polarity (GO:0045197); apical plasma membrane (GO:0016324)

Components:
PALS1 (Protein PALS1, UniProt Q8N3R9)
PATJ (InaD-like protein, UniProt Q8NI35)
CRB3 (Protein crumbs homolog 3, UniProt Q9BUF7)

Disease: Retinal degeneration [MONDO:0004580]: Degeneration of the retina.
Reactome: R-HSA-420663
hu.MAP: huMAP3_03320.1
Evidence: biological system reconstruction evidence based on inference from background scientific knowledge used in manual assertion (ECO:0005547)
References: PMID 16129888, PMID 19625503, PMID 32411799